Pathway figure: Gankyrin plays an essential role in Ras-induced tumorigenesis through regulation of the RhoA/ROCK pathway in mammalian cells
Paper: Gankyrin plays an essential role in Ras-induced tumorigenesis through regulation of the RhoA/ROCK pathway in mammalian cells. Jiang-Hong Man, et al. J Clin Invest. 2010 Aug 2;120(8):2829-2841. PMC2912196, F8
Candidate Mus musculus genes, from OCR of the figure and alias matching: ras, Rhoa, Pten

Caption: PIP2, phosphatidylinositol-4,5-bisphosphate.
